MNXR200589: reaction in the MetaNetX namespace

Reaction: L-alanine (MNXM1105732) + a [selenocysteine lyase]-S-selenopersulfide (MNXM1563103) = a [selenocysteine lyase]-L-cysteine (MNXM1563102) + L-selenocysteine (MNXM732923)
Mass and charge balanced.

The same reaction in each source database:
- MetaCyc RXN0-7440: L-selenocysteine + a [selenocysteine lyase]-L-cysteine => a [selenocysteine lyase]-S-selenopersulfide + L-alanine
